Caption: Schematic showing differential responses in the control and Alzheimer’s disease iPSC-derived astrocytes. (a) Astrocytes generated from Alzheimer’s disease (sAD and fAD) show increased glutamate-induced calcium transients in terms of amplitude and duration when compared to healthy astrocytes (NDC). (b) Extracellular free tau, which is neurotoxic, is taken up by astrocytes via heparin sulphate proteoglycan (HSPG), a process mitigated by heparin. Upon tau exposure, only AD astrocytes exhibit GFAP upregulation and morphological reshaping, attributes of reactive state. Tau is processed in the endo-lysosomal compartment (c) and degraded (d). Meanwhile, the uptake of tau activates ERK pathway with highest levels of pERK, EAAT-2 and pPKC in sporadic AD-derived astrocytes (sAD), leading to the upregulation of astrocytic pro-MMP-2 and MMP-9 (e), which results in differential activation and secretion (f). The capacity to degrade and attenuate extracellular tau was the highest when using the secretome of sAD and NDC astrocytes compared to fAD, and showed a neuroprotective effect accompanied by an increase in the levels of neuronal NMDA, GAP43 and drebrin.
Paper: Astrocytes Derived from Familial and Sporadic Alzheimer’s Disease iPSCs Show Altered Calcium Signaling and Respond Differently to Misfolded Protein Tau. Veronika Brezovakova, et al. Cells. 2022 May;11(9):1429. PMC9101114, F8
Pathway figure: Astrocytes Derived from Familial and Sporadic Alzheimer’s Disease iPSCs Show Altered Calcium Signaling and Respond Differently to Misfolded Protein Tau
